A lipid-related gene of Mus musculus (LIPID MAPS Proteome Database).

EC Number: 1.14.14.1
Catalytic Activity: RH + reduced flavoprotein + O(2) = ROH + oxidized flavoprotein + H(2)O.
Cofactor: Name=heme; Xref=ChEBI:CHEBI:30413; Evidence={ECO:0000250};
Function: Cytochromes P450 are a group of heme-thiolate monooxygenases. In liver microsomes, this enzyme is involved in an NADPH-dependent electron transport pathway. It oxidizes a variety of structurally unrelated compounds, including steroids, fatty acids, and xenobiotics.
Similarity: Belongs to the cytochrome P450 family. {ECO:0000305}.
Subcellular Location: Endoplasmic reticulum membrane; Peripheral membrane protein. Microsome membrane; Peripheral membrane protein.
KEGG pathways: Arachidonic acid metabolism; Chemical carcinogenesis; Retinol metabolism; Steroid hormone biosynthesis
GO function: heme binding (IEA); iron ion binding (IEA)
GO process: response to stilbenoid (IEP)
GO component: endoplasmic reticulum (IEA); membrane (IEA); Faromatase activity (IEA)
Domains: Cytochrome P450; Cytochrome P450, conserved site; Cytochrome P450, E-class, group I; Cytochrome P450, E-class, group I, CYP2B-like

Together, these records describe Cyp2b9, cytochrome P450, family 2, subfamily b, polypeptide 9 (Mus musculus).